Organism: Homo sapiens

Regulation collected from pathway and interaction resources:
Binding partners, no direction known: ISCA2 [HINT, IntAct; PMID 25347204, 33961781]

Intercellular roles and location: intracellular

Target: ISCA1
Identifier: Q9BUE6
Protein name: Iron-sulfur cluster assembly 1 homolog, mitochondrial